NXF2 (nuclear RNA export factor 2)
Signalling relations curated in SPIKE. Organism: Homo sapiens.

Interacts with: NXT2 (IP) [PMID 16189514]